cholate + NADP(+) = 7alpha,12alpha-dihydroxy-3-oxo-5beta-cholan-24-oate + NADPH + H(+)
Rhea reaction RHEA:47500

Participants:
- cholate: CHEBI:29747; formula C24H39O5, charge -1; SMILES C[C@H](CCC(=O)[O-])[C@H]1CC[C@H]2[C@@H]3[C@H](O)C[C@@H]4C[C@H](O)CC[C@]4(C)[C@H]3C[C@H](O)[C@]12C
- NADP(+) [NADP(3−)]: CHEBI:58349; formula C21H25N7O17P3, charge -3; SMILES NC(=O)c1ccc[n+]([C@@H]2O[C@H](COP(=O)([O-])OP(=O)([O-])OC[C@H]3O[C@@H](n4cnc5c(N)ncnc54)[C@H](OP(=O)([O-])[O-])[C@@H]3O)[C@@H](O)[C@H]2O)c1
- 7alpha,12alpha-dihydroxy-3-oxo-5beta-cholan-24-oate [7α,12α-dihydroxy-3-oxo-5β-cholan-24-oate]: CHEBI:87736; formula C24H37O5, charge -1; SMILES C[C@H](CCC(=O)[O-])[C@H]1CC[C@H]2[C@@H]3[C@H](O)C[C@@H]4CC(=O)CC[C@]4(C)[C@H]3C[C@H](O)[C@]12C
- NADPH [NADPH(4−)]: CHEBI:57783; formula C21H26N7O17P3, charge -4; SMILES NC(=O)C1=CN([C@@H]2O[C@H](COP(=O)([O-])OP(=O)([O-])OC[C@H]3O[C@@H](n4cnc5c(N)ncnc54)[C@H](OP(=O)([O-])[O-])[C@@H]3O)[C@@H](O)[C@H]2O)C=CC1
- H(+) [hydron]: CHEBI:15378; formula H, charge 1; SMILES [H+]
Reaction SMILES (left to right): [H][C@@]12C[C@H](O)CC[C@]1(C)[C@@]1([H])C[C@H](O)[C@@]3(C)[C@@]([H])(CC[C@]3([H])[C@H](C)CCC(=O)[O-])[C@]1([H])[C@H](O)C2.NC(=O)C1=CC=C[N+]([C@@H]2O[C@H](COP(=O)([O-])OP(=O)([O-])OC[C@H]3O[C@@H](N4C=NC5=C4N=CN=C5N)[C@H](OP(=O)([O-])[O-])[C@@H]3O)[C@@H](O)[C@H]2O)=C1>>[H][C@@]12CC(=O)CC[C@]1(C)[C@@]1([H])C[C@H](O)[C@@]3(C)[C@@]([H])(CC[C@]3([H])[C@H](C)CCC(=O)[O-])[C@]1([H])[C@H](O)C2.NC(=O)C1=CN([C@@H]2O[C@H](COP(=O)([O-])OP(=O)([O-])OC[C@H]3O[C@@H](N4C=NC5=C4N=CN=C5N)[C@H](OP(=O)([O-])[O-])[C@@H]3O)[C@@H](O)[C@H]2O)C=CC1.[H+]
Status: approved, chemically balanced.

Enzymes curated in Swiss-Prot (1 proteins, 1 organisms):
- Mediterraneibacter gnavus (strain ATCC 29149 / DSM 114966 / JCM 6515 / VPI C7-9) (Ruminococcus gnavus): baiA, 3alpha-hydroxysteroid dehydrogenase (A7B3K3; physiological direction left-to-right; experimental; PMID:26192599)

Literature: PMID:26192599
